2-deoxy-D-ribose 1-phosphate degradation in Rhodococcus erythropolis (strain PR4 / NBRC 100887)

Class: Carbohydrate degradation

Sub-pathway: D-glyceraldehyde 3-phosphate and acetaldehyde from 2-deoxy-alpha-D-ribose 1-phosphate
Step 2 of 2: Deoxyribose-phosphate aldolase, gene deoC (RER_15930), UniProt C0ZUQ6, EC 4.1.2.4
  2-deoxy-D-ribose 5-phosphate = D-glyceraldehyde 3-phosphate + acetaldehyde [RHEA:12821] PMID:22222309
  Regulation: Inhibited by tetrahydrofurane, acetonitrile and isopropanol.
  Location: Cytoplasm
  Function: Catalyzes a reversible aldol reaction between acetaldehyde and D-glyceraldehyde 3-phosphate to generate 2-deoxy-D-ribose 5-phosphate.
  Evidence for the pathway: by sequence model
